RHEA:11008: a 5'-end triphospho-(purine-ribonucleoside) in mRNA + H2O = a 5'-end diphospho-(purine-ribonucleoside) in mRNA + phosphate + H(+)

Participants:
- a 5'-end triphospho-(purine-ribonucleoside) in mRNA: GENERIC:13942; reactive part a 5'-end triphospho-(purine-ribonucleoside) residue (CHEBI:138288)
- H2O [water]: CHEBI:15377; formula H2O, charge 0; SMILES O
- a 5'-end diphospho-(purine-ribonucleoside) in mRNA: GENERIC:13929; reactive part a 5'-diphospho-(purine-ribonucleoside) residue (CHEBI:138276)
- phosphate [hydrogenphosphate]: CHEBI:43474; formula HO4P, charge -2; SMILES O=P([O-])([O-])O
- H(+) [hydron]: CHEBI:15378; formula H, charge 1; SMILES [H+]
Reaction SMILES (left to right): *O[C@H]1[C@@H](O)[C@H](*)O[C@@H]1COP(=O)([O-])OP(=O)([O-])OP(=O)([O-])[O-].[H]O[H]>>*O[C@H]1[C@@H](O)[C@H](*)O[C@@H]1COP(=O)([O-])OP(=O)([O-])[O-].O=P([O-])([O-])O.[H+]
Status: approved, chemically balanced.
Gene Ontology function: GO:0140818 mRNA 5'-triphosphate monophosphatase activity
Cross-references: MetaCyc POLYNUCLEOTIDE-5-PHOSPHATASE-RXN
Specific form of: a 5'-end triphospho-ribonucleoside in mRNA + H2O = a 5'-end diphospho-ribonucleoside in mRNA + phosphate + H(+) (RHEA:67004)
General form of 2 reaction(s):
- a 5'-end triphospho-adenosine in mRNA + H2O = a 5'-end diphospho-adenosine in mRNA + phosphate + H(+) (RHEA:60828)
- a 5'-end triphospho-guanosine in mRNA + H2O = a 5'-end diphospho-guanosine in mRNA + phosphate + H(+) (RHEA:60832)

Literature: PMID:27317694, PMID:21956912
